Complex: BLOC-2 (biogenesis of lysosome-related organelles complex 2)
Organism: Homo sapiens
Source: CORUM
Cell line: HeLa cells
Purification: coimmunoprecipitation; cosedimentation through density gradient; molecular sieving
Reference: PMID 15030569
The results suggest that BLOC-2 is not critical for basal levels of secretion of lysosomal enzymes by fibroblasts.
Functions: endosome organization; vacuole organization; lysosome organization; BLOC complex
Disease: HPS1-7 are involved in Hermansky-Pudlak syndrome (HPS), which comprises at least seven different autosomal recessive disorders (referred to as HPS-1 through -7) that share the clinical manifestations of oculocutaneous albinism combined with platelet storage pool deficiency and do not present with the severe immunodeficiency and giant intracellular granules characteristic of Chediak-Higashi syndrome.

Subunits (3):
- HPS5 (HPS5 biogenesis of lysosomal organelles complex 2 subunit 2): BLOC-2 complex member HPS5
- HPS6 (HPS6 biogenesis of lysosomal organelles complex 2 subunit 3): BLOC-2 complex member HPS6
- HPS3 (HPS3 biogenesis of lysosomal organelles complex 2 subunit 1): BLOC-2 complex member HPS3
